HOXD11
Type: protein
Organism: Homo sapiens
Identifier: P31277
Protein name: Homeobox protein Hox-D11

Curated causal relations that act on it:
1. HMGB1 (High mobility group protein B1) up-regulates the activity of HOXD11 by binding.
  Evidence (PMID 8890171; in vitro; 2): We show that HMG1 interacts with proteins encoded by the HOX gene family by establishing protein-protein contacts between the HMG box domains and the HOX homeodomain. HMG1 enhances, in a dose-dependent fashion, the sequence-specific DNA binding activity in vitro, and the transcriptional activation in a co-transfection assay in vivo, of the HOXD9 protein.
2. POU2F1 (POU domain, class 2, transcription factor 1) increases the expression of HOXD11 by transcriptional regulation (indirect).
  Evidence (PMID 25301728; Homo sapiens): Knockdown of pou2f1 significantly reduced expression of hoxd10 and d11